Intrinsic and extrinsic apoptotic pathways
Targeting Metabolism to Induce Cell Death in Cancer Cells and Cancer Stem Cells. Claire Pecqueur, et al. Int J Cell Biol. 2013;2013:805975. PMC3583110, F2

Intrinsic and extrinsic apoptotic pathways. Apoptosis can be triggered by the intrinsic mitochondrial pathway or through the extrinsic pathway involving the death receptors. The intrinsic apoptotic pathway is activated in response to various stimuli such as DNA damage, endoplasmic reticulum (ER) stress, or hypoxia. This pathway is mainly modulated through differential interactions between the antiapoptotic (Bcl-2, Bcl-XL), the proapoptotic (Bax, Bak), and the BH3-only proteins (Bad, Bid, Bim…). Bax, Bid, and Bim are initially inactive and must translocate to the mitochondria to induce apoptosis, either by binding via BH3 domains to Bcl-2, Bcl-XL and antagonizing their antiapoptotic functions or through the permeabilization of the mitochondrial membrane. Permeabilization of the mitochondrial membrane releases apoptogenic proteins, among which the cytochrome c is leading to the formation of the apoptosome, activation of caspase 9, and ultimately to the activation of effector caspases. In the extrinsic pathway, ligands (TNF, FASL, or TRAIL) bind to their specific death receptors, which lead to their oligomerization, recruitment of procaspase 8, and a specific adaptor protein (FADD and TRADD). The formation of the DISC induces autocatalysis of procaspase 8 into its active form, which in turn leads to the activation of the effector caspases.

Candidate Homo sapiens genes, from OCR of the figure and alias matching: FADD, TRADD, BID, BAX
Candidate Mus musculus genes, from OCR of the figure and alias matching: Fasl, Fadd, Tradd, Bid, Bax
